Glycerophosphoglycerol (cpd02090) in ModelSEED biochemistry

formula C6H14O8P, charge -1, mass 245.0; SMILES O=P([O-])(OCC(O)CO)OCC(O)CO; InChIKey LLCSXHMJULHSJN-UHFFFAOYSA-M

Synonyms: bis(2,3-dihydroxypropyl) phosphate; diglycerol phosphate

KEGG C03274; MetaCyc GLYCEROPHOSPHOGLYCEROL; BiGG g3pg

Formed in:
- H2O [inside] + ATP [inside] + Glycerophosphoglycerol [outside] => ADP [inside] + Phosphate [inside] + H+ [inside] + Glycerophosphoglycerol [inside] (rxn08561)
- Glycerophosphoglycerol [inside] <=> Glycerophosphoglycerol [outside] (rxn08562)
- H2O + 1-Acyl-sn-glycero-3-phosphoglycerol dodecanoyl <=> H+ + ddca + Glycerophosphoglycerol (rxn08810, EC 3.1.1.5)
- H2O + 1-Acyl-sn-glycero-3-phosphoglycerol tetradecanoyl <=> H+ + Glycerophosphoglycerol + Myristic acid (rxn08811, EC 3.1.1.5)
- H2O + 1-Acyl-sn-glycero-3-phosphoglycerol tetradec-7-enoyl <=> H+ + Glycerophosphoglycerol + tetradecenoate (rxn08812, EC 3.1.1.5)
- H2O + 1-Acyl-sn-glycero-3-phosphoglycerol hexadecanoyl <=> H+ + Palmitate + Glycerophosphoglycerol (rxn08813, EC 3.1.1.5)
- H2O + 1-Acyl-sn-glycero-3-phosphoglycerol hexadec-9-enoyl <=> H+ + Glycerophosphoglycerol + hexadecenoate (rxn08814, EC 3.1.1.5)
- H2O + 1-Acyl-sn-glycero-3-phosphoglycerol octadecanoyl <=> H+ + ocdca + Glycerophosphoglycerol (rxn08815, EC 3.1.1.5)
- H2O + 1-Acyl-sn-glycero-3-phosphoglycerol octadec-11-enoyl <=> H+ + Glycerophosphoglycerol + octadecenoate (rxn08816, EC 3.1.1.5)
- 2-Acyl-sn-glycero-3-phosphoglycerol dodecanoyl + Phosphatidylglycerol didodecanoyl <=> Glycerophosphoglycerol + acyl phosphatidylglycerol dodecanoyl (rxn08831)
- 2-Acyl-sn-glycero-3-phosphoglycerol tetradecanoyl + Phosphatidylglycerol ditetradecanoyl <=> Glycerophosphoglycerol + acyl phosphatidylglycerol tetradecanoyl (rxn08832)
- 2-Acyl-sn-glycero-3-phosphoglycerol tetradec-7-enoyl + Phosphatidylglycerol ditetradec-7-enoyl <=> Glycerophosphoglycerol + acyl phosphatidylglycerol tetradec-7-enoyl (rxn08833)
- 2-Acyl-sn-glycero-3-phosphoglycerol hexadecanoyl + Phosphatidylglycerol dihexadecanoyl <=> Glycerophosphoglycerol + acyl phosphatidylglycerol hexadecanoyl (rxn08834)
- 2-Acyl-sn-glycero-3-phosphoglycerol hexadec-9-enoyl + Phosphatidylglycerol dihexadec-9-enoyl <=> Glycerophosphoglycerol + acyl phosphatidylglycerol hexadec-9-enoyl (rxn08835)
- 2-Acyl-sn-glycero-3-phosphoglycerol octadecanoyl + Phosphatidylglycerol dioctadecanoyl <=> Glycerophosphoglycerol + acyl phosphatidylglycerol octadecanoyl (rxn08836)
- 2-Acyl-sn-glycero-3-phosphoglycerol octadec-11-enoyl + Phosphatidylglycerol dioctadec-11-enoyl <=> Glycerophosphoglycerol + acyl phosphatidylglycerol octadec-11-enoyl (rxn08837)
- H2O + 2-Acyl-sn-glycero-3-phosphoglycerol dodecanoyl <=> H+ + ddca + Glycerophosphoglycerol (rxn08845, EC 3.1.1.5)
- H2O + 2-Acyl-sn-glycero-3-phosphoglycerol tetradecanoyl <=> H+ + Glycerophosphoglycerol + Myristic acid (rxn08846, EC 3.1.1.5)
- H2O + 2-Acyl-sn-glycero-3-phosphoglycerol tetradec-7-enoyl <=> H+ + Glycerophosphoglycerol + tetradecenoate (rxn08847, EC 3.1.1.5)
- H2O + 2-Acyl-sn-glycero-3-phosphoglycerol hexadecanoyl <=> H+ + Palmitate + Glycerophosphoglycerol (rxn08848, EC 3.1.1.5)
- H2O + 2-Acyl-sn-glycero-3-phosphoglycerol hexadec-9-enoyl <=> H+ + Glycerophosphoglycerol + hexadecenoate (rxn08849, EC 3.1.1.5)
- H2O + 2-Acyl-sn-glycero-3-phosphoglycerol octadecanoyl <=> H+ + ocdca + Glycerophosphoglycerol (rxn08850, EC 3.1.1.5)
- H2O + 2-Acyl-sn-glycero-3-phosphoglycerol octadec-11-enoyl <=> H+ + Glycerophosphoglycerol + octadecenoate (rxn08851, EC 3.1.1.5)
- H2O + acyl-glycerophosphoglycerol <=> H+ + 0.36 Palmitate + Glycerophosphoglycerol + 0.02 Myristic acid + 0.07 hexadecenoate + 0.5 octadecenoate + 0.05 tetradecenoate (rxn10082)
- acyl-glycerophosphoglycerol + Phospatidylglycerol (Ecoli) <=> Glycerophosphoglycerol + acyl phosphatidylglycerol (rxn10087)
- H2O + 0.02 acyl-glycerolphosphoglycerol (S. typhimurium) <=> H+ + 0.69 Palmitate + 0.02 ocdca + Glycerophosphoglycerol + 0.13 Myristic acid + 0.04 hexadecenoate + 0.03 octadecenoate + 0.03 octadecynoate + 0.06 Octadecatetraenoic acid (n-C18:4) (rxn30489)
Consumed in:
- H2O + Glycerophosphoglycerol => H+ + Glycerol-3-phosphate + Glycerol (rxn08669, EC 3.1.4.46)
- Glycerophosphoglycerol + 2-ACYL-GPE <=> Glycerophosphoethanolamine + Lysophospholipids (rxn47837)
- Glycerophosphoglycerol + 2-ACYL-GPE <=> Glycerophosphoethanolamine + Lysophosphatidylglycerols (rxn57307)